Organism: Ralstonia nicotianae (strain ATCC BAA-1114 / GMI1000) (Ralstonia solanacearum)

Sub-pathway: ADP-L-glycero-beta-D-manno-heptose from D-glycero-beta-D-manno-heptose 7-phosphate
Step 4 of 4: ADP-L-glycero-D-manno-heptose-6-epimerase, gene hldD (RSc0915), UniProt Q8Y0X8, EC 5.1.3.20
  ADP-D-glycero-beta-D-manno-heptose = ADP-L-glycero-beta-D-manno-heptose [RHEA:17577]
  Cofactors: NADP(+)
  Evidence for the pathway: by sequence model

Pathway: ADP-L-glycero-beta-D-manno-heptose biosynthesis (nucleotide-sugar biosynthesis) in Ralstonia nicotianae (strain ATCC BAA-1114 / GMI1000) (Ralstonia solanacearum).
